A KEGG ortholog group

Diseases:
  Primary dystonia (H00831)
  Arthrogryposis multiplex congenita (H02299)

Functional classification:
  KEGG Orthology (KO) > Brite Hierarchies > Protein families: genetic information processing > Chaperones and folding catalysts
  KEGG Orthology (KO) > Brite Hierarchies > Protein families: genetic information processing > Membrane trafficking
  Chaperones and folding catalysts > Other chaperones and cochaperones > Others
  Membrane trafficking > SNARE > SNARE associated proteins > Others

The ortholog described above: torsin-1
KEGG ortholog K22990
Symbol: TOR1

Genes in model organisms:
  Homo sapiens (human): TOR1A, TOR1B
  Mus musculus (house mouse): Tor1a, Tor1b
  Drosophila melanogaster (fruit fly): Torsin
  Caenorhabditis elegans (nematode): ooc-5
  Rattus norvegicus (rat): Tor1a, Tor1b
  Danio rerio (zebrafish): tor1l1, 141380540, tor1l2, tor1

References:
  Ozelius LJ et al. The early-onset torsion dystonia gene (DYT1) encodes an ATP-binding protein. Nat Genet 17:40-8 (1997) PMID:9288096
